Regulog: glmS - Deinococcus-Thermus
Species: Deinococcus-Thermus
Database: RegPrecise 3
Biological process: Amino sugar metabolism
Effector: Glucosamine-6-phosphate
Regulator family: RF00234
Regulator type: RNA regulatory element
Genomes: Deinococcus radiodurans R1 (1 genes); Deinococcus geothermalis DSM 11300 (1 genes); Deinococcus deserti VCD115 (1 genes)

Regulated gene orthologs, most conserved first:
- glmS (Glucosamine--fructose-6-phosphate aminotransferase [isomerizing] (EC 2.6.1.16)): 3 of 3 genomes (DR0302, Dgeo_0010, Deide_21520)
